A KEGG ortholog group

Pathways
* ABC transporters (map02010)

Functional classification
* KEGG Orthology (KO) > Brite Hierarchies > Protein families: signaling and cellular processes > Transporters
* Transporters > ABC transporters, prokaryotic type > Saccharide, polyol, and lipid transporters > Fructose transporter

This ortholog is fructose transport system permease protein.
KEGG ortholog K10553
Symbol: frcC

Cross-references
* COG: COG1172
* TC: 3.A.1.2.7

References
* Schneider E. ABC transporters catalyzing carbohydrate uptake. Res Microbiol 152:303-10 (2001) doi:10.1016/S0923-2508(01)01201-3
* Lambert A et al. Fructose uptake in Sinorhizobium meliloti is mediated by a high-affinity ATP-binding cassette transport system. J Bacteriol 183:4709-17 (2001) doi:10.1128/JB.183.16.4709-4717.2001
